Curated lipid reactions of one Saccharomyces cerevisiae S288c enzyme (SwissLipids):

- CTP + H+ + 1,2-diacyl-sn-glycero-3-phosphate => diphosphate + a CDP-diacylglycerol [RHEA:16230]

The entry described above is TAM41 (Phosphatidate cytidylyltransferase, mitochondrial, P53230), Saccharomyces cerevisiae S288c.